MNXR142892: Exchange of UroporphyrinogenI

Reaction: uroporphyrinogen I [side 1] = uroporphyrinogen I [side 2]
Mass and charge balanced. Transport between compartments.
Compounds:
- uroporphyrinogen I (MNXM726770; chebi:62626), C40H36N4O16, charge -8, SMILES O=C([O-])CCC1=C2CC3=C(CC(=O)[O-])C(CCC(=O)[O-])=C(CC4=C(CC(=O)[O-])C(CCC(=O)[O-])=C(CC5=C(CC(=O)[O-])C(CCC(=O)[O-])=C(CC(=C1CC(=O)[O-])N2)N5)N4)N3

The same reaction in each source database:
- BiGG EX_HC01609_e (Exchange of UroporphyrinogenI): Uroporphyrinogen I(8-) [model boundary] = Uroporphyrinogen I(8-) [extracellular]
